SCAF11: innate immunity interactions
Curated in InnateDB. Organism: Homo sapiens.

BMI1 interacts with SCAF11 (physical association). coimmunoprecipitation, epithelial cell, prostate gland, PMID 24457600; affinity chromatography technology, PMID 24457600